fructan degradation

Organisms with evidence: Avena sativa, Phleum pratense, Triticum aestivum
Source: MetaCyc

Steps:
1. 1-kestotriose + H2O => D-fructofuranose + sucrose (EC 3.2.1.80; RXN-1841)
   enzyme: fructan 1-exohydrolase, gene not recorded; inhibited by sucrose
   enzyme: fructan 1-exohydrolase [Triticum aestivum], encoded by 1-FEH w1, 1-FEH w2
2. 6G,6-kestotetraose + H2O => D-fructofuranose + neokestose (EC 3.2.1.-; RXN-1863)
   enzyme: fructan 6-exohydrolase, gene not recorded
3. a levan + H2O => D-fructofuranose + sucrose (EC 3.2.1.-; RXN-12220)
   enzyme: fructan 6 dehydrolase, gene not recorded
   enzyme: levan hydrolase [Phleum pratense], encoded by 6-FEH1

Genes (3): 1-FEH w1, 1-FEH w2, 6-FEH1

Identifier: PWY-862
Synonyms: fructan mobilization
Pathway class: Glycan Pathways; Polysaccharide Degradation
Expected taxonomic range: Embryophyta
References: PMID 21317211, 12586886

Summary:
Fructans are soluble linear or branched polymers of fructose that have β-2,1- or β-2,6-linkage. They are among the few abundant storage carbohydrates in plants and are accumulated in roots, tubers, bulbs, stems, leaves, and seeds. In addition to their function as storage carbohydrates, fructans may have functions involved in drought and cold tolerance. Fructans are mobilized (or degraded) to fructose in the vacuole where they were initially accumulated. In plants, the degradation of fructans is catalyzed by fructan 1-exohydrolase which hydrolyzes the β-2,1-linkages and /or fructan 6-exohydrolase which hydrolyzes the β-2,6-linkages. The released fructose re-enters cell metabolism in the cytosol.

Defoliation of grasses by grazing, mowing and cutting requires that they rejuvenate and regrow for survival. This kind of regrowth is a poorly understood phenomenon; temperate grasses which accumulate fructans, when defoliated induce the activity of fructan exohydrolases. This enzyme degrades fructans to provide the carbon source for regrowth [PMID 21317211].
